Metabolic changes drive DR and AMD
Mitochondrial Defects Drive Degenerative Retinal Diseases. Deborah A. Ferrington, et al. Trends Mol Med. ;26(1):105-118. PMC6938541, Figure 2

A. Hyperglycemia is considered as the major causal factor in the development of diabetic retinopathy (DR). The hyperglycemic milieu activates Rac1-Nox2, generating the reactive oxygen species (ROS) superoxide (O2−). Overactive Rac1-Nox2, along with an impaired cytosolic antioxidant defense mechanism, leads to accumulation of cytosolic ROS. Right Panel: With diabetes progression, the sustained increase in cytosolic ROS damages mitochondrial membranes, proteins, and DNA, leading to an imbalance in mitochondrial dynamics. Impaired mtDNA transcription compromises the electron transport chain, decreasing mitochondrial function while stimulating production of mitochondrial ROS. Mitochondrial damage can stimulate apoptotic cell death, as observed in the vascular histopathology associated with DR.B. The retinal pigment epithelium (RPE) supplies oxygen and glucose from the choroid (Ch) to the photoreceptors (PR). Age-related macular degeneration (AMD) disrupts this system. Advanced age, along with numerous genetic and environmental factors, is thought to contribute to the development of AMD. In early AMD, an imbalance in RPE reactive oxygen species (ROS) damages mitochondrial proteins, lipids, and DNA (mtDNA) and causes mitochondrial dysfunction. Right panel: Without fully functioning RPE mitochondria, RPE begin utilizing glucose to generate energy via glycolysis, thereby usurping this energy source away from the PR, which rely heavily on the glycolytic pathway. This alteration to retinal metabolism causes a bioenergetics crisis in the retina that ultimately leads to death of photoreceptors and RPE, a hallmark of advanced disease.
